lysine synthesis, methionine synthesis, threonine synthesis in Arabidopsis thaliana
Subsystem of OptFlux repository model Arabidopsis_core_model, a genome-scale metabolic model of Arabidopsis thaliana. It holds 1 reaction and 6 genes.

- ATP + Aspartate -> ADP + Aspartyl-4-phosphate in the chloroplast. Asp kinase (EC 2.7.2.4), encoded by 4*(AK-HSDH II [AT4G19710] or AK-HSDH I [AT1G31230] or AK-LYS1 [AT5G13280] or AK3 [AT3G02020] or CARAB-AK-LYS [AT5G14060]).